Interaction of LATS1 with SMAC links the MST2/Hippo pathway with apoptosis in an IAP-dependent manner.
Source: Biofactoid, through Pathway Commons. Organism: Homo sapiens.
Genes (4): DIABLO, LATS1, STK3, XIAP
These relations were computed from reaction records, so a cited paper may support only one of the underlying steps.

Relations between its molecules:
XIAP changes the state of DIABLO.
STK3 controls phosphorylation of LATS1 [PMID 9545236, 11278283, 15688006, 18328708, 21666719, 22389451 and 40 more].